Organism: Homo sapiens
Source: CORUM
Cell line: HEK293 cells
Purification: confocal microscopy
Reference: PMID 22615920

Subunits (2):
- LGR6 (leucine rich repeat containing G protein-coupled receptor 6): Leucine-rich repeat-containing G-protein coupled receptor 6
- RSPO1 (R-spondin 1): R-spondin-1

Complex: LGR6-RSPO1 complex
LGR6 (leucine-rich repeat containing, G protein-coupled receptor 6) is a member of the rhodopsin-like seven transmembrane domain receptor superfamily. LGR6 binds and responds to R-spondins 1-3 with high affinity to enhance Wnt/beta-catenin signaling through increased LRP6 phosphorylation. Similar to LGR4 and LGR5, LGR6 is not coupled to heterotrimeric G proteins or to beta-arrestin following R-spondin stimulation. Overexpression of wild-type LGR6 in HeLa cells leads to increased cell migration following co-treatment with R-spondin 1 and Wnt3a when compared to vector control cells or cells overexpressing the loss-of-function mutant. LGR6 is a high affinity receptor for R-spondins 1-3 and potentially functions as a tumor suppressor despite its positive effect on Wnt/beta-catenin signaling (PMID: 22615920).
Functions: G protein-coupled receptor signaling pathway; regulation of Wnt signaling pathway; regulation of cell migration
Disease: LGR6 was found as one of the novel genes mutated in colon cancer through total exon sequencing and its promoter region is hypermethylated in 20-50% of colon cancer cases. Functional and expression analysis of three somatic mutations identified in colon cancer samples indicates that one mutant fails to bind and respond to R-spondin (loss-of-function), but the other two have no significant effect on receptor function (PMID: 22615920).
